Enzyme: glyceraldehyde-3-phosphate dehydrogenase (NAD(P)+) (phosphorylating)
EC 1.2.1.59
Class: Oxidoreductases > Acting on the aldehyde or oxo group of donors > With NAD+ or NADP+ as acceptor
Systematic name: D-glyceraldehyde 3-phosphate:NAD(P)+ oxidoreductase (phosphorylating)
Also called: triosephosphate dehydrogenase (NAD(P)); glyceraldehyde-3-phosphate dehydrogenase (NAD(P)) (phosphorylating)

Reaction:
  D-glyceraldehyde 3-phosphate + phosphate + NAD(P)+ = 3-phospho-D-glyceroyl phosphate + NAD(P)H + H+

Reactions in KEGG:
  D-Glyceraldehyde 3-phosphate + Orthophosphate + NAD+ <=> 3-Phospho-D-glyceroyl phosphate + NADH + H+ (R01061)
  D-Glyceraldehyde 3-phosphate + Orthophosphate + NADP+ <=> 3-Phospho-D-glyceroyl phosphate + NADPH + H+ (R01063)

Substrates:
  D-glyceraldehyde 3-phosphate; phosphate; NAD+; NADP+

Products:
  3-phospho-D-glyceroyl phosphate; NADH; NADPH; H+

Pathways:
  Glycolysis / Gluconeogenesis (map00010)
  Carbon fixation in photosynthetic organisms (map00710)
  Metabolic pathways (map01100)
  Biosynthesis of secondary metabolites (map01110)
  Microbial metabolism in diverse environments (map01120)

Comment:
  NAD+ and NADP+ can be used as cofactors with similar efficiency, unlike EC 1.2.1.12 glyceraldehyde-3-phosphate dehydrogenase (phosphorylating) and EC 1.2.1.13 glyceraldehyde-3-phosphate dehydrogenase (NADP+) (phosphorylating), which are NAD+- and NADP+-dependent, respectively.

Orthologs:
  glyceraldehyde-3-phosphate dehydrogenase (NAD(P)+) (phosphorylating) (gap2, gapB, K00150)

History:
  EC 1.2.1.59 created 1999

References:
  Valverde et al. Cloning by functional complementation in E. coli of the gap2 gene of Synechocystis PCC 6803 supports an amphibolic role for cyanobacterial NAD(P)-dependent glyceraldehyde-3-phosphate dehydrogenase. In: P. Mathis (Ed.), Photosynthesis: From Light to Biosphere, vol. 1, Kluwer Academic Publishers, 1995, p. 959-962.
  Valverde F et al. Functional complementation of an Escherichia coli gap mutant supports an amphibolic role for NAD(P)-dependent glyceraldehyde-3-phosphate dehydrogenase of Synechocystis sp. strain PCC 6803. J Bacteriol 179:4513-22 (1997) PMID:9226260
